2-amino-1-methyl-6-phenyl-1H-imidazo(4,5-b)pyridine
Homo sapiens, Comparative Toxicogenomics Database, MeSH C522525

2-amino-1-methyl-6-phenyl-1H-imidazo(4,5-b)pyridine results in increased expression of mRNA:
- CYP1A1, CYP1A2 (PMID 27644595)

2-amino-1-methyl-6-phenyl-1H-imidazo(4,5-b)pyridine results in increased expression of protein:
- AHR (PMID 27644595)
